Reactions recorded in ECMDB (Escherichia coli K-12 MG1655)

UDP-N-Acetylmuramoyl-L-alanyl-D-glutamyl-meso-2,6-diaminoheptanedioate-D-alanine + Water => L-Alanine + UDP-N-Acetylmuramoyl-L-alanyl-D-glutamyl-meso-2,6-diaminoheptanedioate
two linked disacharide tripeptide murein units (uncrosslinked, middle of chain) => 2 N-Acetyl-D-glucosamine(anhydrous)N-Acetylmuramyl-tripeptide (PMID 21988831)
tRNA containing 5-methylaminomethyl-2-thiouridylate + Selenophosphate => unknown + tRNA containing 5-methylaminomethyl-2-selenouridine
2-Pyrocatechuic acid + Oxygen => Hydrogen ion + 2-Carboxymuconate
Ammonia + Hydrogen ion <=> Ammonium
OH- + Hydrogen ion <=> Water
Carbamic acid + Hydrogen ion => Ammonia + Carbon dioxide
an L-1-phosphatidyl-glycerol + Adenosine triphosphate => an L-1-phosphatidylglycerol-phosphate + ADP + Hydrogen ion
L-Galactonate + NAD => Hydrogen ion + D-tagaturonate + NADH
Lipid A-core + colanic acid => MLPS
beta-D-ribofuranose <=> D-ribose
4-deoxy-4-formamido-α-L-arabinopyranosyl ditrans,octacis-undecaprenyl phosphate + Water => 4-amino-4-deoxy-α-L-arabinopyranosyl ditrans,octacis-undecaprenyl phosphate + Formic acid
Dihydromonapterin-triphosphate + Water => Hydrogen ion + 7,8-Dihydroneopterin + Phosphate
b-D-Glucose <=> D-glucose
Ureidoacrylate peracid + NADH => 3-ureidoacrylate + NAD + Water
3-ureidoacrylate + Water => Hydrogen ion + Carbamic acid + 3-Aminoacrylate
3-Aminoacrylate + Water => Malonic semialdehyde + Ammonia
Peroxyaminoacrylate + a reduced electron acceptor => 3-Aminoacrylate + Water + Hydrogen ion + an oxidized electron acceptor
2 PG(16:1(9Z)/16:1(9Z)) <=> cardiolipin (tetrahexadec-9-enoyl, n-C16:1) + Glycerol (PMID 21988831)
Phosphohydroxypyruvic acid + Water => Hydroxypyruvic acid + Phosphate
L-Methionine + Hydrogen peroxide => L-methionine S-oxide + Water
2 PG(14:0/14:0) <=> cardiolipin (tetratetradecanoyl, n-C14:0) + Glycerol (PMID 21988831)
Ferric enterobactin + Water => ferric 2,3-dihydroxybenzoylserine
Hydrogen ion + 3-Mercaptopyruvic acid => Pyruvic acid + Hydrogen sulfide
L-Ala-gamma-D-Glu-Dap + Water => L-Ala-gamma-D-Glu + meso-diaminopimelate
L-Glutamic-gamma-semialdehyde <=> Hydrogen ion + Water + L-D-1-Pyrroline-5-carboxylic acid
Indoleglycerol phosphate + L-Serine => D-Glyceraldehyde 3-phosphate + Water + L-Tryptophan (R02722; PMID 21988831)
Indoleglycerol phosphate => D-Glyceraldehyde 3-phosphate + Indole (R02340; PMID 21988831)
Chorismate + L-Glutamine <=> 2-Aminobenzoic acid + L-Glutamate + Hydrogen ion + Pyruvic acid (R00986; PMID 22102590, 21988831)
NAD(P)+ + L-Idonate <=> NAD(P)H + 5-Keto-D-gluconate + Hydrogen ion
Hydrogen ion + NADPH + 2,5-Diketo-D-gluconate <=> 2-Dehydro-D-gluconate + NADP
NAD + (R)-Malate => NADH + Carbon dioxide + Pyruvic acid
NAD(P)+ + Tetrahydropteridine <=> NAD(P)H + 6,7-Dihydropteridine + Hydrogen ion
(R)-Pantoate + NADP <= Hydrogen ion + 2-Dehydropantoate + NADPH
alpha-Ketoisovaleric acid + Acetyl-CoA + Water => Hydrogen ion + 3-Carboxy-3-hydroxy-isocaproate + Coenzyme A
Methylcitric acid => Water + Cis-2-Methylaconitate (R04424)
2-Octaprenyl-6-methoxyphenol + Oxygen + NADPH + Hydrogen ion => 2-Octaprenyl-6-methoxy-1,4-benzoquinol + Water + NADP
S-Adenosylmethionine + a [protein]-L-β-isoaspartate => S-Adenosylhomocysteine + a protein L-β-isoaspartate α-methyl ester + Hydrogen ion
a peptidoglycan + N-acetylmuramoyl-L-alanyl-D-glutamyl-L-lysyl-D-alanyl-D-alanine-diphosphoundecaprenyl-N-acetylglucosamine => Undecaprenyl diphosphate + a peptidoglycan
Hydrogen ion + Isochorismate + Oxoglutaric acid => 2-Succinyl-5-enolpyruvyl-6-hydroxy-3-cyclohexene-1-carboxylate + Carbon dioxide (PMID 22102590)
Hydrogen ion + Nicotinamide ribotide + Adenosine triphosphate <=> NAD + Pyrophosphate
Hydrogen ion + D-Mannose 1-phosphate + Guanosine triphosphate => Guanosine diphosphate mannose + Pyrophosphate
Hydrogen ion + Dephospho-CoA + Adenosine triphosphate => 2'-(5-Triphosphoribosyl)-3'-dephospho-CoA + Adenine
2-Dehydro-3-deoxy-D-arabino-heptonate 7-phosphate => Phosphate + 3-Dehydroquinate
a nucleoside 3'-phosphate + Water => a ribonucleoside + Phosphate
Water + 2-Deoxy-D-glucose 6-phosphate => Phosphate + 2-Deoxyglucose
D-Alanyl-D-alanine + Water => D-Alanine
Water + formyl-L-methionyl peptide => Hydrogen ion + methionyl peptide + Formic acid
Water + Diadenosine tetraphosphate => Hydrogen ion + ADP
3-Phosphoglycerate <=> 2-Phospho-D-glyceric acid
L-Serine => Hydrogen ion + Pyruvic acid + Ammonia
all-trans-octaprenyl diphosphate + 4-Hydroxybenzoic acid => Pyrophosphate + 3-Octaprenyl-4-hydroxybenzoate
N5-Formyl-H4F + Adenosine triphosphate => 5,10-Methenyltetrahydrofolate + ADP + Phosphate
a ribonucleoside monophosphate + Water => a ribonucleoside + Phosphate
Glucosamine-1P <=> Glucosamine 6-phosphate
Cellobiose-6-phosphate + Water => Glucose 6-phosphate + b-D-Glucose
6-Phosphonoglucono-D-lactone + Water => Hydrogen ion + 6-Phosphogluconic acid
Ni2+ + Adenosine triphosphate + Water => Ni2+ + ADP + Phosphate + Hydrogen ion
a 2,3,4-saturated fatty acyl CoA + Acetic acid <=> a fatty acid + Acetyl-CoA
Coenzyme A + Acetic acid + Adenosine triphosphate => Acetyl-CoA + Pyrophosphate + Adenosine monophosphate (R00235)